Overlap of transcriptional reprogramming associated with secondary metabolism in basal and systemic defense
Arabidopsis systemic immunity uses conserved defense signaling pathways and is mediated by jasmonates. William Truman, et al. Proc Natl Acad Sci U S A. 2007 Jan 16;104(3):1075-1080. PMC1783366, F2

Overlap of transcriptional reprogramming associated with secondary metabolism in basal and systemic defense. (A) Schematic showing commonality and differences in transcriptional induction of secondary metabolism pathways associated with defense. Arrows represent enzymes corresponding to transcripts significantly induced by DC3000hrpA (blue arrows), determined 12 hpi, and the systemic transcriptional reprogramming 4 h after local challenge with DC3000(avrRpm1) (red arrows). Black arrows represent transcripts with no detectable change. PAL, phenylalanine ammonium lyase; 4CL, 4-coumarate ligase; CAD, cinnamyl alcohol dehydrogenase; C4H, cinnamate-4-hydroxylase. (B) Transcriptional induction of the JA biosynthetic pathway. Transcripts encoding JA biosynthesis enzymes were strongly induced systemically at 4 hpi with DC3000(avrRpm1). PLA, phospholipase A; AOS, allene oxide synthase; AOC, allene oxide cyclase; OPR, 12-oxophytodienoate reductase 3; PKT, 3-keto-acyl-CoA-thiolase; ACX, fatty acyl-CoA oxidase; JMT, jasmonic acid methyl transferase.

Text mining of the figure suggests these Homo sapiens genes: SAE1, PTPN5, CAD, AOC2, PAEP
